Type: protein
Organism: Homo sapiens

Targets:
[this protein] represses the expression of RBP3 by transcriptional regulation (indirect). PMID 15277472
[this protein] represses the expression of RHO by transcriptional regulation (indirect). PMID 15277472

Regulator: NRL
Identifier: P54845
Protein name: Neural retina-specific leucine zipper protein